AMP biosynthesis via de novo pathway in Bradyrhizobium sp. (strain ORS 278)

Class: Purine metabolism

Sub-pathway: AMP from IMP
Step 1 of 2: Adenylosuccinate synthetase, gene purA (BRADO5935), UniProt A4Z0B8, EC 6.3.4.4
  IMP + L-aspartate + GTP = N(6)-(1,2-dicarboxyethyl)-AMP + GDP + phosphate + 2 H(+) [RHEA:15753]
  Cofactors: Mg(2+)
  Location: Cytoplasm
  Evidence for the pathway: by sequence model
